Transport, nuclear in Homo sapiens
Subsystem of Recon 2, a genome-scale metabolic model of Homo sapiens, version 2.04. It holds 65 reactions.

reaction | equation | compartment | EC | gene rule | PMID
35cGMP nuclear transport | 3',5'-cyclic GMP(1-) [cytosol] <=> 3',5'-cyclic GMP(1-) [nucleus] | several | - | - | -
acetyl-CoA transport, nuclear | Acetyl-CoA [cytosol] <=> Acetyl-CoA [nucleus] | several | - | - | -
Acetylcholin transport, nuclear trhough pores | acetylcholine [nucleus] <=> acetylcholine [cytosol] | several | - | - | -
N-acetylneuraminate nuclear import | N-acetylneuraminate [cytosol] => N-acetylneuraminate [nucleus] | several | - | - | -
S-adenosyl-L-homocysteine nuclear transport | S-Adenosyl-L-homocysteine [cytosol] <=> S-Adenosyl-L-homocysteine [nucleus] | several | - | - | -
S-adenosyl-L-methionine nuclear transport | S-Adenosyl-L-methionine [cytosol] <=> S-Adenosyl-L-methionine [nucleus] | several | - | - | -
ATP diffusion in nucleus | ATP [cytosol] <=> ATP [nucleus] | several | - | - | -
biocytin transport, nuclear | Biocytin [cytosol] <=> Biocytin [nucleus] | several | - | - | 16011464, 5867120, 7758201, 8593541
Biotin transport, nuclear | Biotin [cytosol] <=> Biotin [nucleus] | several | - | - | 16011464, 5867120, 7758201, 8593541
Choline transport, nuclear through pores | Choline [cytosol] <=> Choline [nucleus] | several | - | - | -
CMP-Sia nuclear export | CMP-N-acetyl-beta-neuraminate(2-) [nucleus] => CMP-N-acetyl-beta-neuraminate(2-) [cytosol] | several | - | - | -
CO2 nuclear transport via diffusion | carbon dioxide [nucleus] <=> carbon dioxide [cytosol] | several | - | - | -
coenzyme A transport, nuclear | Coenzyme A [cytosol] <=> Coenzyme A [nucleus] | several | - | - | -
CTP diffusion in nucleus | CTP [cytosol] <=> CTP [nucleus] | several | - | - | -
cytidine  transport in nucleus | Cytidine [cytosol] <=> Cytidine [nucleus] | several | - | - | -
dATP diffusion in nucleus | dATP [cytosol] <=> dATP [nucleus] | several | - | - | -
dCTP diffusion in nucleus | dCTP [cytosol] <=> dCTP [nucleus] | several | - | - | -
dGTP diffusion in nucleus | dGTP [cytosol] <=> dGTP [nucleus] | several | - | - | -
dIDP nuclear transport | dIDP [cytosol] <=> dIDP [nucleus] | several | - | - | -
dITP nuclear transport | dITP(4-) [cytosol] <=> dITP(4-) [nucleus] | several | - | - | -
dNAD transport, nuclear trhough pore | Deamino-NAD+ [cytosol] <=> Deamino-NAD+ [nucleus] | several | - | - | -
dTDP nuclear transport | dTDP [cytosol] <=> dTDP [nucleus] | several | - | - | -
dTTP diffusion in nucleus | dTTP [cytosol] <=> dTTP [nucleus] | several | - | - | -
dUDP nuclear transport | dUDP [cytosol] <=> dUDP [nucleus] | several | - | - | -
dUMP nuclear transport | dUMP [cytosol] <=> dUMP [nucleus] | several | - | - | -
deoxyuridine  transport in nucleus | Deoxyuridine [cytosol] <=> Deoxyuridine [nucleus] | several | - | - | -
Formate transport, nuclear | Formate [cytosol] <=> Formate [nucleus] | several | - | - | -
GMP nuclear transport | GMP [cytosol] <=> GMP [nucleus] | several | - | - | -
GTP diffusion in nucleus | GTP [cytosol] <=> GTP [nucleus] | several | - | - | -
hydrogen peroxide nuclear transport | Hydrogen peroxide [cytosol] <=> Hydrogen peroxide [nucleus] | several | - | - | 2989289
H2O transport, nuclear | Water [nucleus] <=> Water [cytosol] | several | - | - | -
4-hydroxyretinoic acid transport, Nuclear | 4 hydroxy retinoic acid [cytosol] <=> 4 hydroxy retinoic acid [nucleus] | several | - | - | 1503811
IDP nuclear transport | IDP(3-) [cytosol] <=> IDP(3-) [nucleus] | several | - | - | -
ITP nuclear transport | ITP(3-) [cytosol] <=> ITP(3-) [nucleus] | several | - | - | -
L-lysine transport, nuclear | L-lysinium(1+) [cytosol] <=> L-lysinium(1+) [nucleus] | several | - | - | -
inositol 1,3,4,5,6-pentakisphosphate nuclear transport (diffusion) | myo-inositol 1,3,4,5,6-pentakisphosphate(10-) [cytosol] <=> myo-inositol 1,3,4,5,6-pentakisphosphate(10-) [nucleus] | several | - | - | -
1D-myo-Inositol 1,3,4,6-tetrakisphosphate nuclear transport (diffusion) | myo-inositol 1,3,4,6-tetrakisphosphate(8-) [cytosol] <=> myo-inositol 1,3,4,6-tetrakisphosphate(8-) [nucleus] | several | - | - | -
inositol 1,4-bisphosphate nuclear transport (diffusion) | (1R,2R,3R,4R,5R,6S)-2,3,5,6-tetrahydroxy-4-(phosphonatooxy)cyclohexyl phosphate [cytosol] <=> (1R,2R,3R,4R,5R,6S)-2,3,5,6-tetrahydroxy-4-(phosphonatooxy)cyclohexyl phosphate [nucleus] | several | - | - | -
inositol 1-phosphate nuclear transport (diffusion) | 1D-myo-inositol 1-phosphate(2-) [cytosol] <=> 1D-myo-inositol 1-phosphate(2-) [nucleus] | several | - | - | -
inositol hexakisphosphate nuclear transport (diffusion) | myo-inositol hexakisphosphate(12-) [cytosol] <=> myo-inositol hexakisphosphate(12-) [nucleus] | several | - | - | -
NAD transport, nuclear through pores | Nicotinamide adenine dinucleotide [nucleus] <=> Nicotinamide adenine dinucleotide [cytosol] | several | - | - | -
ammonia nuclear transport | Ammonium [cytosol] <=> Ammonium [nucleus] | several | - | - | -
NICRNT transport, nuclear trhough pore | Nicotinate D-ribonucleotide [cytosol] <=> Nicotinate D-ribonucleotide [nucleus] | several | - | - | -
NMN transport, nuclear trhough pore | NMN [cytosol] <=> NMN [nucleus] | several | - | - | -
protein trimethyl lysine transport (nucleus to ER) | Protein N6,N6,N6-trimethyl-L-lysine [nucleus] => Protein N6,N6,N6-trimethyl-L-lysine [endoplasmic reticulum] | several | - | - | -
superoxide anion transport via diffusion (nucleus) | superoxide [cytosol] <=> superoxide [nucleus] | several | - | - | 12939409
O2 nuclear transport | O2 [cytosol] <=> O2 [nucleus] | several | - | - | -
4-oxo-retinoic acid transport, Nuclear | 4-oxo-retinoic acid [cytosol] <=> 4-oxo-retinoic acid [nucleus] | several | - | - | 1503811
13-cis-4-oxo-retinoic acid transport, Nuclear | 13-cis-oxo-retinoic acid [cytosol] <=> 13-cis-oxo-retinoic acid [nucleus] | several | - | - | 1503811
phosphatidate transport, nuclear | phosphatidate(2-) [cytosol] <=> phosphatidate(2-) [nucleus] | several | - | - | -
phosphatidylinositol nuclear transport (diffusion) | 1-phosphatidyl-1D-myo-inositol(1-) [cytosol] <=> 1-phosphatidyl-1D-myo-inositol(1-) [nucleus] | several | - | - | -
phosphatidylinositol 4,5-bisphosphate nuclear transport (diffusion) | phosphatidylinositol 4,5-bisphosphate [cytosol] <=> phosphatidylinositol 4,5-bisphosphate [nucleus] | several | - | - | -
phosphatidylinositol 4-phosphate nuclear transport (diffusion) | 1-phosphatidyl-1D-myo-inositol 4-phosphate(3-) [cytosol] <=> 1-phosphatidyl-1D-myo-inositol 4-phosphate(3-) [nucleus] | several | - | - | -
peptide (lysine) nuclear transport via diffusion | Peptidyl-L-lysine [extracellular space] <=> Peptidyl-L-lysine [nucleus] | several | - | - | -
phosphate transport, nuclear | hydrogenphosphate [nucleus] <=> hydrogenphosphate [cytosol] | several | - | - | -
5-diphosphatidylinositol pentakisphosphate nuclear transport (diffusion) | 5-Diphosphoinositol pentakisphosphate [cytosol] <=> 5-Diphosphoinositol pentakisphosphate [nucleus] | several | - | - | -
diphosphatidylinositol tetrakisphosphate nuclear transport (diffusion) | Diphosphoinositol tetrakisphosphate [cytosol] <=> Diphosphoinositol tetrakisphosphate [nucleus] | several | - | - | -
Inorganic triphosphate transport through nuclear pore | triphosphate(5-) [cytosol] <=> triphosphate(5-) [nucleus] | several | - | - | -
Retinoate transport, nuclear | all-trans-retinoate [cytosol] <=> all-trans-retinoate [nucleus] | several | - | - | 1503811
13-cis-retinoic acid transport, nuclear | 13-cis-retinoate [cytosol] <=> 13-cis-retinoate [nucleus] | several | - | - | 1503811
uridine  transport in nucleus | Uridine [cytosol] <=> Uridine [nucleus] | several | - | - | -
UTP diffusion in nucleus | UTP [cytosol] <=> UTP [nucleus] | several | - | - | -
Transport reaction | Diphosphate [cytosol] <=> Diphosphate [nucleus] | several | 1.3.1.27 | - | -
tanslocation of 1-alpha,25-Dihydroxyvitamin D3 to nucleus | calcitriol [cytosol] => calcitriol [nucleus] | several | - | - | 16374421
transport of GABA | 4-Aminobutanoate [cytosol] => 4-Aminobutanoate [nucleus] | several | - | - | -